Organism: Mus musculus
Source: Phospho.ELM

Substrates and sites (5):
- Tnni3 (troponin I, cardiac 3): S23 QPAPAPVRRRSSANYRAYATE; S24 PAPAPVRRRSSANYRAYATEP; PMID 15840586
- Creb1 (cAMP responsive element binding protein 1): S133 KRREILSRRPSYRKILNDLSS; PMID 15138267
- Cebpb (CCAAT/enhancer binding protein beta): T217 AAPAKAKAKKTVDKLSDEYKM; PMID 11684016
- Stk11 (serine/threonine kinase 11): S431 VCSSNKIRRLSACKQQ; PMID 11297520
- Bad (BCL2-associated agonist of cell death): S112 GAMETRSRHSSYPAGTEEDEG; S155 QRYGRELRRMSDEFEGSFKGL; PMID 10880354, 16103085, 10837486

Kinase or kinase group: RSK group
